Transcription factor: slp1 (sloppy paired 1)
Species: Drosophila melanogaster
Database: DroID transcription factor to gene interactions

Targets from REDfly-18-JAN-11 (4):
- Dll (Distal-less)
- bap (bagpipe)
- ftz (fushi tarazu)
- rpr (reaper)

Targets from modENCODE-24-JAN-11 (689):
halo, Amun, CG7394, Glut4EF, Pgant7, dlt, grh, ktub, Osi3, MICAL-like, Nle, DPCoAC, cic, dmrt93B, Bgb, CG32486, Indy, CG15073, lncRNA:CR32582, p, cv, Pcyt1, brwl, Arp2, Rhau,
mus304, Adck5, Panx, Top1, spir, Vps8, park, mRpS17, mRpL2, CG5726, nkd, PolrMT, hrg, CG34250, CG10445, CG4199, CG15814, CCT4, mRpL27, CG3808, CG32772, ato, jumu, CG8032, Krn,
SoYb, Smn, sfl, CG14561, bchs, wts, Tpi, RpL7A, CG10147, coro, Traf4, CG17816, CG5543, CG10674, CG17712, kibra, ND-18, CG3071, Psf3, KrT95D, wntD, asRNA:CR42254, Ssrp, CG13894, smo,
CG17648, DIP2, Arpc3A, lap, CG12343, CG13901, CG5039, stck, yps, Mtpalpha, Srrm234, Dysb, CG7420, Keap1, CG12659, HLH3B, spdi, ocm, Nak, CG12935, siz, olf413, stet, HDAC4, CG8188,
Lk6, Bacc, TfIIB, CG7611, zfh1, CG7881, Polr3D, CG3448, CG10274, CG7985, CG1463, beta4GalNAcTB, PGAP1, Ubc7, Gfat2, Wsck, E(spl)mdelta-HLH, CG15120, Rtc1, l(3)76BDm, trsn, CG4611, fax, Ada, CG2765,
CG13713, CG15443, wls, CG13185, CG3942, hydra, Pex13, Rpp25, CheA84a, CG10600, Tim10, FBgn0001981, blot, CG2652, aop, CG15717, CG5641, Ttc7, stil, RpL13A, Atu, CG14757, vari, Cap-D3, Srp54k,
ced-6, kek5, Rga, RSG7, CG12581, fl(2)d, mtgo, Tmem214, sloth2, Brd, CG10898, TAF1B, Marc, CG6153, Ugt36A1, Prosalpha6, Gr64f, His2Av, eIF2A, WRNexo, Dhc64C, Chs2, Trpgamma, CG14478, Fpgs1,
CG12499, CG7484, Pdk1, egl, dan, MFS18, Ak6, step, egr, insc, CG33703, CG7974, TTLL12, PGAP3, Mocs2B, ham, CG7550, Tsen2, Arfip, Mob2, mud, Ptpmeg2, JTBR, Ama, CG31122,
nrv2, CG2321, Spt7, Hsp60A, puml, CG3638, CG9483, CG9168, CG15432, r, sqz, CG17078, bbx, anne, Hus1-like, alpha-Man-Ia, Rtca, CG7059, Sfp24F, wake, noc, CG13806, CG11170, CG42238, Wnt5,
Xrcc2, CG17746, CG16813, Atac1, sofe, CG4730, Apc, en, CG8034, sisA, Sf3b1, CG15059, Ssdp, CG2186, FBgn0022772, Sox21b, Utx, Prx6b, Nup160, CG34163, IntS6, CG12106, CG10731, DCP1, Rab18,
ecd, CG13921, HGTX, ND-75, Nup43, mu2, ATPsynbeta, CG42537, CG13654, CG2006, Bug22, RpS15, vri, opa, Dek, Exo70, Antp, beag, CG18132, CG34376, CG5498, Skp2, temp, wde, Stat92E,
Npc1a, FBgn0000409, CSN4, Pur-alpha, CG10375, flw, aru, CG1792, CG12253, CG10214, bin3, Glys, ball, CG3065, mtTFB2, Rtel1, CG31441, FIG4, amn, Dyb, Urod, Vsp37A, lolal, Fbxl7, CG43658,
CG10973, Sema1b, CG18540, Caf1-105, CG4853, pio, mthl1, wac, Diap2, CG17776, Hsepi, CG31368, pbl, miple2, CG10809, Dpm2, lost, MFS14, Fur1, Hr38, CG14711, Fer2LCH, chn, ex, ZnT77C,
rod, CG42394, r-l, Ttc19, Sema2a, Moca-cyp, YL-1, CG1671, Ack, RanBPM, kuz, Ypel, CG15602, Gen, CG16959, shn, Invadolysin, srp, her, Rad9, CASK, Crag, Prx6c, Pop1, Mhcl,
Adat1, KdelR, CG1354, CG31126, CG43980, CG8773, CG3631, E(spl)malpha-BFM, ppl, CG9485, spen, CycG, MED16, CG45263, pan, CG33474, SCAP, slp1, CG13365, lds, Obp99a, FoxK, nerfin-1, Dbp73D, Smyd4-1,
CG9727, Clbn, CG1142, Ent1, alc, CG32066, unk, CG8924, CG6345, zf30C, Kdm5, RpL35, grn, Targ3, sotv, cuff, FBgn0036999, CG3386, E2f1, Chc, amos, L2HGDH, CG5989, CG5245, CG16972,
CG14339, oc, CG32576, thoc6, Tango6, FBgn0011571, Mlc-c, Bicra, Vha55, Tdg, Smg5, bug, Atg17, CG6398, CG10431, RalGPS, Uggt, Bhmt, Sbat, Prosalpha7, CG8128, Spt-I, CG14891, pygo, spg,
Ufd1, CG9328, eEF2, Dcp-1, Prx6a, FBgn0036615, Csl4, CG33557, asf1, CG15625, Aldh-III, CG1416, CG10904, Tsp39D, CG30015, spi, RhoGEF3, CG10165, Su(H), CCT5, CG6686, alpha-Spec, CG9663, Zif, CG13001,
Sxl, 5-HT2A, Oda, CG15435, CG9067, CG11722, fsd, par-6, CG3337, phtm, CG42676, ghi, Cul5, CG8788, FBgn0086899, DNAlig1, E(Pc), SNF4Agamma, dbr, lig, Cox11, larp, neur, CG11076, Mettl2,
CG17266, hpo, FBgn0033466, psq, Stim, PpN58A, CG15118, Vhl, dia, Cpsf100, Lsm11, E(spl)m3-HLH, Pdrg1, da, Ppcdc, Prx3, CG7218, H2.0, H15, CG31211, lin-52, Ndfip, Ns3, Vps13D, nopo,
ytr, CG17807, gprs, Cdc37, CG11498, CG12016, fbl, Fer1HCH, Pp1alpha-96A, CG31606, TRAM, CG1888, kmr, RasGAP1, RapGAP1, Usp16-45, Golgin104, Cnb, CG34417, SMC3, Ugt49B2, dx, lncRNA:CR34044, Adk2, Tsp29Fb,
Galt, KP78a, bun, Nepl12, pho, Pect, CG15771, Nop60B, CG4382, CG12896, CG16865, Dph4, SNRPG, CG4681, Mabi, CG13339, SmB, Toll-7, FBgn0013984, sloth1, Hmgcl, ifc, seq, pita, ND-MNLL,
CG11777, CG32638, Sp1, rudhira, beat-IIIc, CG10543, VhaM9.7-d, Nemp, Nek2, Df31, RpS9, CG15425, gbb, CG34451, Dp, crm, cnn, Paris, Rgl, PH4alphaEFB, CG15480, CG16952, atl, Cbp20, Mvl,
RhoGAP16F, brn, unc-5, RabGGTb, CG6962, Snx27, Flo1, mfas, c12.1, eIF3k, Drice, CG8726, eIF4G2, CG9107, RpL29, RpS30, CG1532, Rnb, Vps33B, Art7, Bulli, eIF6, east, mRpL36, CG3529,
CG5180, CG11050, CG13996, Mnat9, CG30373, mas, smash, Sgf29, Rs1, Hacd2, Golgin97, CRAT, stwl, Nmd3, PIG-C, CG33111, abd-A, CG31637, Oseg1, CG34194, odd, Tom, CG11267, CG17721, sprt,
CG8617, CG4942, CG32983, cyp33, FBgn0086901, jing, Cdk2, phtf, CG4911, ArgRS-m, orion, kuk, FBgn0005592, dve, LeuRS-m, CBP, Hsp67Ba, CG34288, CG32313, trbl, Su(var)2-10, Nelf-A, atos, mira, CG6282,
sca, Psc, CG8112, c12.2, CG5196, cm, papi, CG3919, Xpac, sordd2, CG12325, piwi, CG11825, CG6428, Acn, dor, arr, Tasp1, CG15111, mEFG1, CIAPIN1, CG8159, tou, Pef, HPS4,
Oscillin, Svil, CG42564, BEAF-32, Mettl3, DUBAI, CG13887, Spec2, CREG, mgl, mRpL45, ct, CG32625, CG2909
